Organism: Streptococcus agalactiae 2603V/R
Source: RegPrecise 3
Regulator type: RNA regulatory element
Size: 3 genes in 1 operons
Method: comparative genomics reconstruction; positions are relative to the first gene's start codon

Regulated operons:
Operon pheS-paiA-pheT
  Element: GGTCTGTGAGACTAG... at -227 (score 44.2)
  pheS (SAG0869): Phenylalanyl-tRNA synthetase alpha chain (EC 6.1.1.20)
  paiA (SAG0870): acetyltransferase, GNAT family
  pheT (SAG0871): Phenylalanyl-tRNA synthetase beta chain (EC 6.1.1.20)

Regulon: T-box(Phe) regulon
Biological process: Amino acid metabolism
Effector: Phe-tRNA
Regulator family: RF00230
Regulog: T-box(Phe) - Streptococcaceae
